methoxy-meroacyl-AMP-2 (cpd16966) in ModelSEED biochemistry

formula C69H127N5O9P, charge -1, mass 1200.0

Formed in:
- AMP + 2 H+ + methoxy-meroacyl-ACP-2 <=> ACP + methoxy-meroacyl-AMP-2 (rxn13471)
Consumed in:
- H2O + carboxy hexacosanoyl-CoA + methoxy-meroacyl-AMP-2 <=> CoA + CO2 + AMP + methoxy-meroacid-2-mycolate (rxn13512)